5a,11a-dehydrotetracycline 5-monooxygenase
EC 1.14.13.234
Class: Oxidoreductases > Acting on paired donors, with incorporation or reduction of molecular oxygen > With NADH or NADPH as one donor, and incorporation of one atom of oxygen into the other donor
Systematic name: 5a,11a-dehydrotetracycline,NADPH:oxygen oxidoreductase (5-hydroxylating)
Also called: oxyS (gene name); 12-dehydrotetracycline 5-monooxygenase

Reaction
  5a,11a-dehydrotetracycline + NADPH + H+ + O2 = 5a,11a-dehydrooxytetracycline + NADP+ + H2O

Reactions in KEGG
  5a,11a-Dehydrotetracycline + NADPH + H+ + Oxygen <=> 5a,11a-Dehydrooxytetracycline + NADP+ + H2O (R09198)

Substrates
  5a,11a-dehydrotetracycline; NADPH; H+; O2

Products
  5a,11a-dehydrooxytetracycline; NADP+; H2O

Pathways
  Tetracycline biosynthesis (map00253)
  Biosynthesis of type II polyketide products (map01057)
  Metabolic pathways (map01100)
  Biosynthesis of secondary metabolites (map01110)

Comment
  The enzyme, characterized from the bacterium Streptomyces rimosus, is bifunctional, catalysing two successive monooxygenation reactions. It starts by catalysing the stereospecific hydroxylation of anhydrotetracycline at C-6 (EC 1.14.13.38). If the released product is captured by EC 1.3.98.4, 5a,11a-dehydrotetracycline dehydrogenase (OxyR), it is reduced to tetracycline. However, if the released product is recaptured by OxyS, it performs an additional hydroxylation at C-5, producing 5a,11a-dehydrooxytetracycline, which, following the action of OxyR, becomes oxytetracycline.

Orthologs
  anhydrotetracycline 6-monooxygenase / 5a,11a-dehydrotetracycline 5-monooxygenase (oxyS, cts8, K14256)

History
  EC 1.14.13.234 created 2016

References
  Binnie C et al. Cloning and heterologous expression in Streptomyces lividans of Streptomyces rimosus genes involved in oxytetracycline biosynthesis. J Bacteriol 171:887-95 (1989) PMID:2914874
  Miller PA et al. A new family of tetracycline precursors. N-demethylanhydrotetracyclines. Biochem Biophys Res Commun 16:285-91 (1964) PMID:4959040
  Vancurova I et al. Isolation of pure anhydrotetracycline oxygenase from Streptomyces aureofaciens. Biochem J 253:263-7 (1988) PMID:3138982
  Wang P et al. Uncovering the enzymes that catalyze the final steps in oxytetracycline biosynthesis. J Am Chem Soc 135:7138-41 (2013) PMID:23621493
